Putative histone-lysine N-methyltransferase PRDM6 (gene PRDM6, UniProt A6QPM3, BMDBP00400)

Organism: Bos taurus
Type: enzyme
EC: 2.1.1.361
General function: Involved in histone-lysine N-methyltransferase activity
Specific function: Putative histone methyltransferase that acts as a transcriptional repressor of smooth muscle gene expression. Promotes the transition from differentiated to proliferative smooth muscle by suppressing differentiation and maintaining the proliferative potential of vascular smooth muscle cells. Also plays a role in endothelial cells by inhibiting endothelial cell proliferation, survival and differentiation. It is unclear whether it has histone methyltransferase activity in vivo. According to some authors, it does not act as a histone methyltransferase by itself and represses transcription by recruiting EHMT2/G9a. According to others, it possesses histone methyltransferase activity when associated with other proteins and specifically methylates 'Lys-20' of histone H4 in vitro. 'Lys-20' methylation represents a specific tag for epigenetic transcriptional repression.

Associated metabolites
L-Lysine; S-Adenosylhomocysteine; S-Adenosylmethionine